MNXR194622: reaction in the MetaNetX namespace

Reaction: L-glutaminyl-[protein] (MNXM1089968) + serotonin (MNXM357) = 5-serotonyl-L-glutamyl-[protein] (MNXM1135045) + NH4(+) (MNXM729302)
Not balanced or not checked.

The same reaction in each source database:
- Rhea 66552: L-glutaminyl-[protein] + serotonin = 5-serotonyl-L-glutamyl-[protein] + NH4(+)
